Possible Homo sapiens genes, matched automatically to the figure's text: RHO, APOA1, CDC42

Caption: The mevalonate pathway and the pleiotropic effects of statins. Statins exert pleiotropic effects, via the inhibition of HMG-CoA reductase. This figure was summarized from previous reports (; ; ). Mevalonate, a product of HMG-CoA reductase, produces several isoprenoids in the cholesterol synthesis pathway. These isoprenoids associate with proteins and modify their functions. Geranylgeranylpyrophosphate (geranylgeranyl-pp), an isoprenoid derived from cholesterol synthesis, is formed from isopentenylpyrophosphate (isopentenyl-pp) and farnesylpyrophosphate (farnesyl-pp). Geranylgeranyl-pp and farnesyl-pp are associated with the C-terminal motif of several small G proteins such as those in the Rho, Rac, Rab and Ras families, and regulate their functions. This pathway is called the ‘mevalonate pathway’ and plays significant roles in the biological functions of cells in several organs. Depletion of mevalonic acid via inhibition of HMG-CoA reductase by statins leads to depletion of geranyl-pp and farnesyl-pp. Depletion of geranyl-pp in turn decreases the synthesis of gernylgeranyl-pp. Finally, depletion of farnesyl-pp and geranylgeranyl-pp decrease the isoprenylation of small G proteins and thus decrease their activation and their functions. HMG-CoA, developed 3-hydroxyl-3methylglutaryl coenzyme A; GGTase, geranylgeranyltransferase I; FTase, farnesyltransferase.
Paper: Atherosclerosis induced by chronic inhibition of the synthesis of nitric oxide in moderately hypercholesterolaemic rabbits is suppressed by pitavastatin. Masaki Kitahara, et al. Br J Pharmacol. 2010 Apr;159(7):1418-1428. PMC2850399, F7
Pathway figure: Mevalonate pathway and the pleiotropic effects of statins
